L-arginine degradation via AST pathway in Escherichia coli O6:H1 (strain CFT073 / ATCC 700928 / UPEC)

Class: Amino-acid degradation

Sub-pathway: L-glutamate and succinate from L-arginine
Step 1 of 5: Arginine N-succinyltransferase, gene astA (c2147), UniProt Q8FH00, EC 2.3.1.109
  succinyl-CoA + L-arginine = N(2)-succinyl-L-arginine + CoA + H(+) [RHEA:15185]
  Evidence for the pathway: by sequence model
Step 2 of 5: N-succinylarginine dihydrolase, gene astB (c2145), UniProt Q8FH02, EC 3.5.3.23
  N(2)-succinyl-L-arginine + 2 H2O + 2 H(+) = N(2)-succinyl-L-ornithine + 2 NH4(+) + CO2 [RHEA:19533]
  Function: Catalyzes the hydrolysis of N(2)-succinylarginine into N(2)-succinylornithine, ammonia and CO(2).
  Evidence for the pathway: by sequence model
Step 3 of 5: Succinylornithine transaminase, gene astC (c2148), UniProt Q8FGZ9, EC 2.6.1.81
  N(2)-succinyl-L-ornithine + 2-oxoglutarate = N-succinyl-L-glutamate 5-semialdehyde + L-glutamate [RHEA:16953]
  Cofactors: pyridoxal 5'-phosphate
  Function: Catalyzes the transamination of N(2)-succinylornithine and alpha-ketoglutarate into N(2)-succinylglutamate semialdehyde and glutamate. Can also act as an acetylornithine aminotransferase.
  Evidence for the pathway: by sequence model
Step 4 of 5: N-succinylglutamate 5-semialdehyde dehydrogenase, gene astD (c2146), UniProt Q8FH01, EC 1.2.1.71
  N-succinyl-L-glutamate 5-semialdehyde + NAD(+) + H2O = N-succinyl-L-glutamate + NADH + 2 H(+) [RHEA:10812]
  Evidence for the pathway: by sequence model
Step 5 of 5: Succinylglutamate desuccinylase, gene astE (c2144), UniProt Q8FH03, EC 3.5.1.96
  N-succinyl-L-glutamate + H2O = L-glutamate + succinate [RHEA:15169]
  Cofactors: Zn(2+)
  Function: Transforms N(2)-succinylglutamate into succinate and glutamate.
  Evidence for the pathway: by sequence model
